RUNX1 regulates estrogen receptor mediated transcription

Organism: Homo sapiens
Source: Reactome R-HSA-8931987; GO: regulation of intracellular estrogen receptor signaling pathway (GO:0033146)

The RUNX1:CBFB complex can associate with the activated estrogen receptor alpha (ESR1) through direct interaction between RUNX1 and ESR1. The RUNX1:CBFB complex is thus involved in transcriptional regulation of estrogen responsive genes, including GPAM, KCTD6 and AXIN1 (Stender et al. 2010). High GPAM expression correlates with better overall survival in breast cancer (Brockmoller et al. 2012).
References, PMID: 20547749, 22070544

Part of: Transcriptional regulation by RUNX1

Steps, following the curated links (steps without a link are placed after those that make their inputs):

Step 1: RUNX1 binds ESR1
Inputs: ESR1 dimer:ESTG + RUNX1:CBFB
Outputs: RUNX1:CBFB:ESR1:estrogen
Location: nucleoplasm
The RUNX1:CBFB complex binds the estrogen receptor alpha (ESR1). The interaction between RUNX1 and ESR1 is significantly enhanced upon ESR1 activation by estrogens (Stender et al. 2010).
Where:
  ESR1 dimer:ESTG = complex of ESR1 homodimer, 2 ESTG
  ESR1 homodimer = complex of 2 ESR1
  ESTG = estrogen
  RUNX1:CBFB = complex of RUNX1, CBFB
  RUNX1:CBFB:ESR1:estrogen = complex of ESR1 dimer:ESTG, RUNX1:CBFB
References, PMID: 20547749
Follows, from another pathway: ESR dimerizes (in ESR-mediated signaling); CBFB binds RUNX1 (in Regulation of RUNX1 Expression and Activity)
Followed by: step 2, step 6, step 4

Step 2: RUNX1 and ESR1 bind the KCTD6 gene enhancer
Inputs: KCTD6 gene + RUNX1:CBFB:ESR1:estrogen
Outputs: RUNX1:CBFB:ESR1:estrogen:KCTD6 gene
Location: nucleoplasm
RUNX1 and ESR1 cooperatively bind the KCTD6 gene enhancer, which contains both estrogen response elements and RUNX1 response elements (Stender et al. 2010).
Where:
  RUNX1:CBFB:ESR1:estrogen:KCTD6 gene = complex of KCTD6 gene, RUNX1:CBFB:ESR1:estrogen
References, PMID: 20547749
Followed by: step 3

Step 3: KCTD6 gene expression is stimulated by RUNX1 and ESR1
Inputs: KCTD6 gene [nucleoplasm]
Outputs: KCTD6 [cytosol]
Activated by: RUNX1:CBFB:ESR1:estrogen:KCTD6 gene [nucleoplasm] (active unit: RUNX1:CBFB:ESR1:estrogen)
RUNX1 and ESR1, which form a complex that binds to the KCTD6 gene enhancer, cooperatively stimulate the expression of the KCTD6 gene (Stender et al. 2010).
References, PMID: 20547749

Step 4: RUNX1 and ESR1 bind the GPAM gene enhancer
Inputs: GPAM gene + RUNX1:CBFB:ESR1:estrogen
Outputs: RUNX1:CBFB:ESR1:estrogen:GPAM gene
Location: nucleoplasm
RUNX1 and ESR1 cooperatively bind to the enhancer of the GPAM gene, which contains both estrogen response elements and RUNX1 binding sites (Stender et al. 2010).
Where:
  RUNX1:CBFB:ESR1:estrogen:GPAM gene = complex of GPAM gene, RUNX1:CBFB:ESR1:estrogen
References, PMID: 20547749

Step 5: GPAM gene expression is stimulated by RUNX1 and ESR1
Inputs: GPAM gene [nucleoplasm]
Outputs: GPAM(1-828) [mitochondrial outer membrane]
Activated by: RUNX1:CBFB:ESR1:estrogen:GPAM gene [nucleoplasm] (active unit: RUNX1:CBFB:ESR1:estrogen)
GPAM gene expression is cooperatively stimulated by RUNX1 and ESR1, which form a complex and bind the GPAM gene enhancer (Stender et al. 2010). GPAM encodes a glycerol-3-phosphate acyltransferase whose high expression correlates with better overall survival in breast cancer (Brockmoller et al. 2012).
References, PMID: 20547749, 22070544

Step 6: RUNX1 and ESR1 bind the AXIN1 gene
Inputs: RUNX1:CBFB:ESR1:estrogen + AXIN1 gene
Outputs: RUNX1:CBFB:ESR1:estrogen:AXIN1 gene
Location: nucleoplasm
RUNX1 and ESR1, which are known to form a complex (Stender et al. 2010), cooperatively bind to adjacent Runx binding sites and estrogen response elements, respectively, in the second intron of the AXIN1 gene (Chimge et al. 2016).
Where:
  RUNX1:CBFB:ESR1:estrogen:AXIN1 gene = complex of RUNX1:CBFB:ESR1:estrogen, AXIN1 gene
References, PMID: 20547749, 26916619

Step 7: ESR1 binds the AXIN1 gene
Inputs: ESR1 dimer:ESTG + AXIN1 gene
Outputs: ESR1:estrogen:AXIN1 gene
Location: nucleoplasm
Estrogen receptor alpha (ESR1) binds to estrogen response elements in the second intron of the AXIN1 gene (Chimge et al. 2016).
Where:
  ESR1:estrogen:AXIN1 gene = complex of ESR1 dimer:ESTG, AXIN1 gene
References, PMID: 26916619
Follows, from another pathway: ESR dimerizes (in ESR-mediated signaling)
Followed by: step 8

Step 8: AXIN1 gene expression is inhibited by ESR1 and stimulated by RUNX1
Inputs: AXIN1 gene [nucleoplasm]
Outputs: AXIN1 [cytosol]
Activated by: RUNX1:CBFB:ESR1:estrogen:AXIN1 gene [nucleoplasm] (active unit: RUNX1:CBFB)
Inhibited by: ESR1:estrogen:AXIN1 gene [nucleoplasm] (active unit: ESR1 dimer:ESTG)
Transciption of the AXIN1 gene, which encodes a component of the beta-catenin (CTNNB1) destruction complex, is inhibited by binding of the activated estrogen receptor alpha (ESR1) to estrogen response elements in the second intron of AXIN1 (Chimge et al. 2016).
The AXIN1 gene expression is stimulated by cooperative binding of RUNX1 and estrogen receptor alpha (ESR1) to adjacent RUNX1 binding sites and estrogen response elements in the second intron of AXIN1 (Chimge et al. 2016).
References, PMID: 26916619

Genes (6): AXIN1, CBFB, ESR1, GPAM, KCTD6, RUNX1